# COACH syndrome
Organism: Homo sapiens
Source: DisGeNet, disease

Members (4):
CC2D2A, INPP5E, RPGRIP1L, TMEM67